rbm24b (ZFIN:ZDB-GENE-060312-43)
GO-CAM causal activity model. Organism: Danio rerio.

Annotated activities:
- rbm24b acts causally upstream of or within mRNA processing [mutant phenotype: PMID 25170925]
- rbm24b acts causally upstream of or within heart looping [mutant phenotype: PMID 22011202]
- rbm24b acts causally upstream of or within atrial cardiac muscle tissue development [mutant phenotype: PMID 22011202]
- rbm24b acts causally upstream of or within skeletal muscle tissue development [mutant phenotype: PMID 25170925]
- rbm24b acts causally upstream of or within circulatory system development [genetic interaction: PMID 22011202]
- rbm24b acts causally upstream of or within ventricular cardiac muscle tissue development [mutant phenotype: PMID 22011202]
- rbm24b acts causally upstream of or within somitogenesis [mutant phenotype: PMID 25170925]
- rbm24b acts causally upstream of or within embryonic neurocranium morphogenesis [mutant phenotype: PMID 25170925]